Relations of Homo sapiens MAGEA11 in PhosphoSitePlus, through Pathway Commons

MAGEA11 has its phosphorylation controlled by MAPK3 [PMID 18212060, 19828458].